EC 1.14.14.118: tryprostatin B 6-hydroxylase (BRENDA)
Synonyms: EC 1.14.13.176, ftmC, FtmC protein
BRENDA pathways: fumitremorgin biosynthesis
MetaCyc pathways: fumitremorgin C biosynthesis

Protein:
- ftmC (B9WZX1); Aspergillus fumigatus, Aspergillus fumigatus BM939 [Kato 2009]

Natural substrates and products:
- tryprostatin B + [reduced NADPH-hemoprotein reductase] + O2 -> 6-hydroxytryprostatin B + [oxidized NADPH-hemoprotein reductase] + H2O; Aspergillus fumigatus, Aspergillus fumigatus BM939 [Kato 2009]

Function:
- malfunction (disruption of the ftmC gene leads to substantial accumulation of tryprostatin B and its cyclization product demethoxyfumitremorgin C); Aspergillus fumigatus [Kato 2009]

Cloning:
- expressed in Saccharomyces cerevisiae strain YPH500; Aspergillus fumigatus [Kato 2009]

Names used:
- ftmC; Aspergillus fumigatus [Kato 2009]
- FtmC protein; Aspergillus fumigatus [Kato 2009]

References:
[Kato 2009] Kato, N.; Suzuki, H.; Takagi, H.; Asami, Y.; Kakeya, H.; Uramoto, M.; Usui, T.; Takahashi, S.; Sugimoto, Y.; Osada, H. Identification of cytochrome P450s required for fumitremorgin biosynthesis in Aspergillus fumigatus (2009), ChemBioChem, 10, 920-928.